MNXR203629: reaction in the MetaNetX namespace

Reaction: 2 reduced [NADPH--hemoprotein reductase] (MNXM1090405) + 3-O-(beta-D-glucopyranosyl)-isomotiol (MNXM1412218) + 2 O2 (MNXM735438) = 2 oxidized [NADPH--hemoprotein reductase] (MNXM1090406) + 2-deacetoxyfuscoatroside (MNXM1412221) + 2 H2O (WATER)
Not balanced or not checked.

The same reaction in each source database:
- Rhea 82747: 3-O-(beta-D-glucopyranosyl)-isomotiol + 2 reduced [NADPH--hemoprotein reductase] + 2 O2 = 2-deacetoxyfuscoatroside + 2 oxidized [NADPH--hemoprotein reductase] + 2 H2O + 3 H(+)
